L-lysine biosynthesis via DAP pathway in Koribacter versatilis (strain Ellin345)

Class: Amino-acid biosynthesis

Sub-pathway: (S)-tetrahydrodipicolinate from L-aspartate
Step 3 of 4: 4-hydroxy-tetrahydrodipicolinate synthase, gene dapA (Acid345_2493), UniProt Q1INQ6, EC 4.3.3.7
  L-aspartate 4-semialdehyde + pyruvate = (2S,4S)-4-hydroxy-2,3,4,5-tetrahydrodipicolinate + H2O + H(+) [RHEA:34171]
  Location: Cytoplasm
  Function: Catalyzes the condensation of (S)-aspartate-beta-semialdehyde [(S)-ASA] and pyruvate to 4-hydroxy-tetrahydrodipicolinate (HTPA).
  Evidence for the pathway: by sequence model
